Drug: Enprofylline (USAN/INN)
KEGG drug D04006

Properties:
- Formula: C8H10N4O2
- Exact mass: 194.0804
- Mol weight: 194.19

Efficacy:
- Bronchodilator, Adenosine receptor antagonist

Pathways of the targets:
- cAMP signaling pathway (hsa04024)
- Neuroactive ligand-receptor interaction (hsa04080)
- Vascular smooth muscle contraction (hsa04270)

Class:
- Respiratory system agent
- DG01616  Xanthine derivative
- DG01609  Xanthine-type bronchodilator

Classification:
- Drug groups > Respiratory system agent > DG01616  Xanthine derivative > DG01609  Xanthine-type bronchodilator
- Target-based classification of drugs > G Protein-coupled receptors > Rhodopsin family > Adenosine > ADORA1
- Target-based classification of drugs > G Protein-coupled receptors > Rhodopsin family > Adenosine > ADORA2
- Target-based classification of drugs > Enzymes > Hydrolases (EC3) > Phosphodiesterases > PDE

Comment:
- Xanthine derivative

Cross-references:
- CAS: 41078-02-8
- PubChem: 17398000
- ChEBI: 126237
- LigandBox: D04006
- NIKKAJI: J16.542E
